Pathway figure: Fish retinoic acid‐inducible gene I (RIG‐I) ‐like receptor (RLR) ‐mediated signalling pathways in response to viral and bacterial infections
Paper: Retinoic acid‐inducible gene I (RIG‐I)‐like receptors (RLRs) in fish: current knowledge and future perspectives. Shan Nan Chen, et al. Immunology. 2017 May;151(1):16-25. PMC5382327, Figure 1
Automatic matches of the figure's words to Homo sapiens gene names (unchecked): NOD2, MAVS, TRAF3, TBK1, IRF7, IRF3, RSAD2

Caption: Fish retinoic acid‐inducible gene I (RIG‐I) ‐like receptor (RLR) ‐mediated signalling pathways in response to viral and bacterial infections. Upon the recognition of pathogen‐associated molecular patterns (PAMPs) from viruses or bacteria, MDA5/RIG‐I recruits mitochondrial antiviral signalling protein (MAVS), an adaptor protein located on mitochondria, and then become associated with TRAF3, MITA and TBK1, leading to the phosphorylation and activation of interferon (IFN) regulatory factor 3 (IRF3)/IRF7 for translocating into nucleus and then for binding IFN‐stimulated response element (ISRE) motif, and to the production of type I IFNs and IFN‐stimulated genes (ISGs). In addition, NOD2 can interact with MDA5, RIG‐I as well as MAVS in the signalling pathway, and IRF10 can inhibit type I IFN production through binding ISRE motif and interacting with MITA. TBK1‐like (TBK1L) and PIAS4a negatively regulate the RLRs–MAVS–TBK1‐mediated signalling pathway. PVHL and the N protein of spring viraemia of carp virus could induce the degradation of MAVS and block MAVS‐mediated type I IFN production. In the signalling schematics, the negative regulation cascades are marked with red lines, and broken lines indicate that the exact PAMPs recognized by fish RLRs have not been determined or the direct interaction or mechanism of the indicated molecules need to be confirmed.
